MNXR169889: 2-dehydrotetronate isomerase

Reaction: 3-dehydro-D-erythronate (MNXM3483) = 2-dehydro-D-erythronate (MNXM479111)
Mass and charge balanced.
EC numbers: 5.3.1.35 (2-dehydrotetronate isomerase)

The same reaction in each source database:
- MetaCyc RXN-18593: 2-dehydro-D-erythronate <=> 3-dehydro-D-erythronate
- Rhea 52560: 2-dehydro-D-erythronate = 3-dehydro-D-erythronate
- ModelSEED rxn42196: (3R)-3,4-dihydroxy-2-oxobutanoate = 3-dehydro-L-threonate
